Pathway figure: Maternal obesity on placental function and fetal development
Paper: Effects of maternal obesity on placental function and fetal development. Kristy R. Howell, et al. Reproduction. ;153(3):R97-R108. PMC5432127, F1a
Possible Homo sapiens genes, matched automatically to the figure's text: ADIPOR2, ADIPOR1, IRS1, ADIPOQ, PIK3CA, PIK3CD, PIK3CG, PIK3R3, AKT3, AKT1, PIK3R6, PIK3CB, AKT2, PIK3R4, PIK3R5, MTOR, PPARA

Caption: The role of adiponectin in lean and obese women to modulate fetal growth. (1A) Adiponectin influence on placental insulin response in lean mothers. Placental insulin signaling pathway in lean women where high levels of adiponectin leads to PPARα activation and ceramide synthesis to decrease placental insulin responsiveness through IRS-1 inhibition limiting amino acid transport to modulate fetal growth. (1B) Low maternal adiponectin in maternal obesity leads to fetal overgrowth. Low adiponectin in obese mothers allows for improved placental insulin sensitivity and activation of placental amino acid transport. This supports fetal overgrowth which is associated with maternal obesity
